Relations of Homo sapiens 3-hydroxy-L-kynurenine zwitterion in HumanCyc, through Pathway Commons
The pairs below are inferred automatically from reactions and complexes. Any citations are for those, not for the pair itself.

3-hydroxy-L-kynurenine zwitterion is used to produce xanthurenate.